Conchosin A
KEGG compound C09363

## Properties
- Formula: C15H18O5
- Exact mass: 278.1154
- Mol weight: 278.30

## Classification
- Phytochemical compounds > Terpenoids > Sesquiterpenoids (C15) > Pseudoguaianolide

## Cross-references
- CAS: 28625-28-7
- PubChem: 11554
- ChEBI: 3850
- KNApSAcK: C00003233
- J-GLOBAL: J17.170K
